Pathway: alpha-ribazole biosynthesis
Organism: Pseudomonas savastanoi pv. phaseolicola (strain 1448A / Race 6) (Pseudomonas syringae pv. phaseolicola (strain 1448A / Race 6))

Class: Nucleoside biosynthesis

Sub-pathway: alpha-ribazole from 5,6-dimethylbenzimidazole
Step 1 of 2: Nicotinate-nucleotide--dimethylbenzimidazole phosphoribosyltransferase, gene cobT (PSPPH_3695), UniProt Q48FJ9, EC 2.4.2.21
  5,6-dimethylbenzimidazole + nicotinate beta-D-ribonucleotide = alpha-ribazole 5'-phosphate + nicotinate + H(+) [RHEA:11196]
  Function: Catalyzes the synthesis of alpha-ribazole-5'-phosphate from nicotinate mononucleotide (NAMN) and 5,6-dimethylbenzimidazole (DMB).
  Evidence for the pathway: by sequence model
